tryptophan alpha,beta-oxidase
EC 1.3.3.10
Class: Oxidoreductases > Acting on the CH-CH group of donors > With oxygen as acceptor
Systematic name: L-tryptophan:oxygen alpha,beta-oxidoreductase
Also called: L-tryptophan 2',3'-oxidase; L-tryptophan alpha,beta-dehydrogenase

Reaction
L-tryptophan + O2 = alpha,beta-didehydrotryptophan + H2O2

Reactions in KEGG
L-Tryptophan + Oxygen <=> alpha,beta-Didehydrotryptophan + Hydrogen peroxide (R05317)

Substrates
L-tryptophan; O2

Products
alpha,beta-didehydrotryptophan; H2O2

Comment
Requires heme. The enzyme from Chromobacterium violaceum is specific for tryptophan derivatives possessing its carboxyl group free or as an amide or ester, and an unsubstituted indole ring. Also catalyses the alpha,beta dehydrogenation of L-tryptophan side chains in peptides. The product of the reaction can hydrolyse spontaneously to form (indol-3-yl)pyruvate.

History
EC 1.3.3.10 created 2000 as EC 1.4.3.17, transferred 2003 to EC 1.3.3.10

References
Genet R et al. Purification and partial characterization of an amino acid alpha,beta- dehydrogenase, L-tryptophan 2',3'-oxidase from Chromobacterium violaceum. J Biol Chem 269:18177-84 (1994) PMID:8027079
Genet R et al. L-tryptophan 2',3'-oxidase from Chromobacterium violaceum. Substrate specificity and mechanistic implications. J Biol Chem 270:23540-5 (1995) PMID:7559518
